Organism: Homo sapiens

Steps in order:

Step 1: 2 acetyl-CoA ↔ acetoacetyl-CoA + coenzyme A
2 acetyl-CoA <=> coenzyme A + acetoacetyl-CoA
Location: cytosol
Catalyst: 3-ketoacyl-CoA thiolase, peroxisomal (ACAA1) [peroxisome] | cytosolic acetyl-CoA acetyltransferase | mitochondrial acetyl-CoA acetyltransferase; activated by Na+; activated by K+ | trifunctional enzyme beta subunit, mitochondrial precursor (HADHB) [mitochondrion] (EC 2.3.1.9)
Where:
  cytosolic acetyl-CoA acetyltransferase = complex of 4 acetyl-CoA acetyltransferase (ACAT2)
  mitochondrial acetyl-CoA acetyltransferase = complex of 4 acetyl-CoA acetyltransferase monomer (ACAT1)
Evidence (PubMed): 15733928, 17371050
Followed by: step 2

Step 2: acetoacetyl-CoA + acetyl-CoA + H2O → (S)-3-hydroxy-3-methylglutaryl-CoA + coenzyme A + H+
H2O + acetyl-CoA + acetoacetyl-CoA -> coenzyme A + H+ + (S)-3-hydroxy-3-methylglutaryl-CoA
Location: cytosol
Catalyst: hydroxymethylglutaryl-CoA synthase | mitochondrial hydroxymethylglutaryl-CoA synthase (HMGCS2) [mitochondrial matrix] (EC 2.3.3.10)
Where:
  (S)-3-hydroxy-3-methylglutaryl-CoA = (3S)-3-hydroxy-3-methylglutaryl-CoA
  hydroxymethylglutaryl-CoA synthase = complex of 2 cytoplasmic hydroxymethylglutaryl-CoA synthase (HMGCS1)
Evidence (PubMed): 7913309, 7893153
Followed by: step 3

Step 3: (S)-3-hydroxy-3-methylglutaryl-CoA + 2 NADPH + 2 H+ → (R)-mevalonate + coenzyme A + 2 NADP+
2 NADPH + 2 H+ + (S)-3-hydroxy-3-methylglutaryl-CoA -> 2 NADP+ + coenzyme A + (R)-mevalonate
Location: cytosol
Catalyst: 3-hydroxy-3-methylglutaryl-coenzyme A reductase; inhibited by simvastatin acid; inhibited by cholesterol (EC 1.1.1.34)
Where:
  3-hydroxy-3-methylglutaryl-coenzyme A reductase = complex of 2 3-hydroxy-3-methylglutaryl-coenzyme A reductase monomer (HMGCR)
  simvastatin acid = mevinolinate
Evidence (PubMed): 10698924
Followed by: step 4

Step 4: (R)-mevalonate + ATP → mevalonate-5-phosphate + ADP + H+
ATP + (R)-mevalonate -> ADP + H+ + mevalonate-5-phosphate
Location: cytosol
Catalyst: mevalonate kinase; inhibited by geranyl diphosphate; activated by (2E,6E)-farnesyl diphosphate (EC 2.7.1.36)
Where:
  mevalonate kinase = complex of 2 mevalonate kinase monomer (MVK)
Evidence (PubMed): 9325256
Followed by: step 5

Step 5: mevalonate-5-phosphate + ATP ↔ mevalonate-diphosphate + ADP
ATP + mevalonate-5-phosphate <=> mevalonate-diphosphate + ADP
Location: cytosol
Catalyst: PMKASE (PMVK) [peroxisomal matrix] (EC 2.7.4.2)
Evidence (PubMed): 17902708, 16519518
Followed by: step 6

Step 6: mevalonate-diphosphate + ATP → isopentenyl diphosphate + CO2 + ADP + phosphate
mevalonate-diphosphate + ATP -> phosphate + isopentenyl diphosphate + ADP + CO2
Location: cytosol
Catalyst: diphosphomevalonate decarboxylase; inhibited by diphosphoglycolyl proline (EC 4.1.1.33)
Where:
  diphosphomevalonate decarboxylase = complex of 2 diphosphomevalonate decarboxylase (MVD)
Evidence (PubMed): 8626466, 18823933
Followed by: step 7

Step 7: isopentenyl diphosphate ↔ dimethylallyl diphosphate
isopentenyl diphosphate -> dimethylallyl diphosphate
Location: cytosol
Catalyst: isopentenyl-diphosphate delta-isomerase 1 (IDI1) [peroxisome]; activated by Mg2+ | isopentenyl-diphosphate delta-isomerase 2 (IDI2) [peroxisome] (EC 5.3.3.2)
Evidence (PubMed): 8806705, 17202134
Followed by: step 8

Step 8: dimethylallyl diphosphate + isopentenyl diphosphate → geranyl diphosphate + diphosphate
isopentenyl diphosphate + dimethylallyl diphosphate -> diphosphate + geranyl diphosphate
Location: cytosol
Catalyst: geranylgeranyl diphosphate synthase | E-farnesyl diphosphate synthase with cofactor Mg2+ | farnesyl pyrophosphate synthetase FPP synthetase FPS farnesyl diphosphate synthetase (HS17470-MONOMER) (EC 2.5.1.1)
Where:
  geranylgeranyl diphosphate synthase = complex of 8 geranylgeranyl diphosphate synthetase monomer (GGPS1)
  E-farnesyl diphosphate synthase = complex of 2 farnesyl pyrophosphate synthetase monomer (FDPS)
Evidence (PubMed): 16698791, 7295734
Followed by: step 9

Step 9: geranyl diphosphate + isopentenyl diphosphate → (2E,6E)-farnesyl diphosphate + diphosphate
isopentenyl diphosphate + geranyl diphosphate -> diphosphate + (2E,6E)-farnesyl diphosphate
Location: cytosol
Catalyst: E-farnesyl diphosphate synthase with cofactor Mg2+ | geranylgeranyl diphosphate synthase | farnesyl pyrophosphate synthetase FPP synthetase FPS farnesyl diphosphate synthetase (HS17470-MONOMER) (EC 2.5.1.10)
Evidence (PubMed): 7295734, 16698791
Followed by: step 10

Step 10: 2 (2E,6E)-farnesyl diphosphate → presqualene diphosphate + diphosphate
2 (2E,6E)-farnesyl diphosphate -> diphosphate + presqualene diphosphate
Location: cytosol
Catalyst: SQS (FDFT1) [endoplasmic reticulum]; inhibited by zaragozic acid C (EC 2.5.1.-)
This is the first step in a two-step reaction. In this reaction, two molecules of farnesyl diphosphate condense to form the stable intermediate presqualene diphosphate (a cyclopropylcarbinyl diphosphate intermediate) (PMID 10896663, 7864626).
Evidence (PubMed): 10896663, 7864626
Followed by: step 11

Step 11: presqualene diphosphate + NAD(P)H + H+ → squalene + NAD(P)+ + diphosphate
NAD(P)H + H+ + presqualene diphosphate -> diphosphate + squalene + NAD(P)+
Location: cytosol
Catalyst: SQS (FDFT1) [endoplasmic reticulum]
This is the second step in a two-step reaction. In this reaction, presqualene diphosphate is rearranged and reduced with NADPH to form squalene (PMID 10896663, 7864626).
Evidence (PubMed): 10896663, 7864626
Followed by: step 12

Step 12: squalene + NADPH + oxygen + H+ → (3S)-2,3-epoxy-2,3-dihydrosqualene + NADP+ + H2O
NADPH + O2 + H+ + squalene -> NADP+ + H2O + (3S)-2,3-epoxy-2,3-dihydrosqualene
Location: cytosol
Catalyst: squalene monooxygenase (SQLE) [endoplasmic reticulum] | squalene monooxygenase (SQLE) [endoplasmic reticulum] with cofactor FAD; inhibited by tellurite; inhibited by selenite; inhibited by selenite; inhibited by tellurite (EC 1.14.13.132)
A truncated form of this enzyme lacking the first 110 amino acids was expressed in E. coli, purified and characterized. The Kcat for squalene was 1.1 pmol/min/pmol. The Km for FAD was 0.3 μM. IC50s for tellurite and selenite were 17 μM and 37 μM, respectively. The enzyme was dependent upon coupling with NADPH-cytochrome P450 reductase for reducing equivalents (PMID 10666321).
Where:
  (3S)-2,3-epoxy-2,3-dihydrosqualene = (S)-2,3-epoxysqualene
Evidence (PubMed): 10666321
Followed by: step 13

Step 13: (3S)-2,3-epoxy-2,3-dihydrosqualene = lanosterol
(3S)-2,3-epoxy-2,3-dihydrosqualene -> lanosterol
Location: cytosol
Catalyst: lanosterol synthase (LSS) [endoplasmic reticulum] (EC 5.4.99.7)
The IC50 for the inhibitor Ro 48-8071 was 8.0 nM for the recombinant enzyme and 6.5 nM for the human liver microsome activity. The KD for the recombinant enzyme was 140 nM (PMID 14766201).
Evidence (PubMed): 14766201
Followed by: step 33, step 14

Step 14: lanosterol + NADPH + oxygen + H+ → 14-hydroxylanosterol + NADP+ + H2O
lanosterol + O2 + H+ + NADPH -> 14-hydroxylanosterol + H2O + NADP+
Location: cytosol
Catalyst: CYPL1 (CYP51A1) [endoplasmic reticulum]; inhibited by miconazole; inhibited by miconazole; inhibited by ketoconazole; inhibited by ketoconazole
In the reaction shown here, the 14α methyl group is oxidized to an alcohol intermediate. This has been shown for the enzyme from rat liver (PMID 2614264).
Evidence (PubMed): 8399332
Followed by: step 15

Step 15: 14-hydroxylanosterol + NADPH + oxygen + H+ → 14-oxolanosterol + NADP+ + 2 H2O
NADPH + O2 + 14-hydroxylanosterol + H+ -> NADP+ + 14-oxolanosterol + 2 H2O
Location: cytosol
Catalyst: CYPL1 (CYP51A1) [endoplasmic reticulum]
In this reaction, the alcohol intermediate is converted to an aldehyde. This has been shown for the enzyme from rat liver (PMID 2614264).
Evidence (PubMed): 2614264, 8399332
Followed by: step 16

Step 16: 14-oxolanosterol + NADPH + oxygen → 14-demethyllanosterol + formate + NADP+ + H2O
NADPH + O2 + 14-oxolanosterol -> 14-demethyllanosterol + H2O + formate + NADP+
Location: cytosol
Catalyst: CYPL1 (CYP51A1) [endoplasmic reticulum]
In rat liver microsomal preparations, the aldehyde intermediate is converted to a third, formyl ester intermediate (not shown), followed by decarbonylation with the release of formate (PMID 2007571).
Evidence (PubMed): 2007571, 8399332
Followed by: step 17

Step 17: 14-demethyllanosterol + NADPH + H+ → 4,4-dimethylzymosterol + NADP+
NADPH + 14-demethyllanosterol + H+ -> NADP+ + 4,4-dimethylzymosterol
Location: cytosol
Catalyst: Delta(14)-sterol reductase (TM7SF2) [plasma membrane] | LMN2R (LBR) [nuclear inner membrane]; inhibited by 2,6-dimethyl-4-tridecyl-morpholine; inhibited by 2,6-dimethyl-4-tridecyl-morpholine; inhibited by cis-fenpropimorph; inhibited by cis-fenpropimorph (EC 1.3.1.70)
Cultured skin fibroblasts from a patient with HEM/Greenberg skeletal dysplasis had elevated levels of cholesta-8,14-dien-3β-ol, suggesting accumulation of this sterol ring dien and deficiency of Δ14-sterol reductase activity. Genetic analysis showed a mutation in the LBR gene, encoding the lamin B receptor, that resulted in a truncated protein. Functional complementation of the defect by transfection with control LBR cDNA was demonstrated (PMID 12618959). In addition, a human lamin B receptor cDNA complemented Δ14-sterol reductase deficient yeast strains that were defective in the yeast ERG24 gene product. Micromolar concentrations of fenpropimorph and tridemorph, inhibitors of sterol biosynthesis, inhibited the expressed activity (PMID 9630650).
Where:
  4,4-dimethylzymosterol = 14-demethyllanosterol
  cis-fenpropimorph = fenpropimorph
Evidence (PubMed): 9630650, 12618959
Followed by: step 18

Step 18: 4,4-dimethylzymosterol + NAD(P)H + oxygen + H+ → 4alpha-hydroxymethyl-4beta-methyl-5alpha-cholesta-8,24-dien-3beta-ol + NAD(P)+ + H2O
NAD(P)H + O2 + H+ + 4,4-dimethylzymosterol -> 4alpha-hydroxymethyl-4beta-methyl-5alpha-cholesta-8,24-dien-3beta-ol + H2O + NAD(P)+
Location: cytosol
Catalyst: C-4 methyl sterol oxidase (MSMO1) [plasma membrane]
This reaction involves formation of an alcohol intermediate from the first C4 methyl group. It has been shown for the enzyme from rat liver (PMID 240818).
Where:
  4alpha-hydroxymethyl-4beta-methyl-5alpha-cholesta-8,24-dien-3beta-ol = 4alpha-hydroxymethyl-4beta-methylzymosterol
Evidence (PubMed): 240818, 12668600, 8663358
Followed by: step 19

Step 19: 4alpha-hydroxymethyl-4beta-methyl-5alpha-cholesta-8,24-dien-3beta-ol + NAD(P)H + oxygen + H+ → 4alpha-formyl-4beta-methyl-5alpha-cholesta-8,24-dien-3beta-ol + NAD(P)+ + 2 H2O
4alpha-hydroxymethyl-4beta-methyl-5alpha-cholesta-8,24-dien-3beta-ol + O2 + H+ + NAD(P)H -> 2 H2O + NAD(P)+ + 4alpha-formyl-4beta-methyl-5alpha-cholesta-8,24-dien-3beta-ol
Location: cytosol
Catalyst: C-4 methyl sterol oxidase (MSMO1) [plasma membrane]
This reaction involves conversion of the alcohol intermediate of the first C4 methyl group to an aldehyde intermediate. It has been shown for the enzyme from rat liver (PMID 240818).
Where:
  4alpha-formyl-4beta-methyl-5alpha-cholesta-8,24-dien-3beta-ol = 4beta-methylzymosterol-4-carbaldehyde
Evidence (PubMed): 240818, 12668600, 8663358
Followed by: step 24, step 20

Step 20: 4alpha-formyl-4beta-methyl-5alpha-cholesta-8,24-dien-3beta-ol + NAD(P)H + oxygen → 4alpha-carboxy-4beta-methyl-5alpha-cholesta-8,24-dien-3beta-ol + NAD(P)+ + H2O
NAD(P)H + O2 + 4alpha-formyl-4beta-methyl-5alpha-cholesta-8,24-dien-3beta-ol -> 4alpha-carboxy-4beta-methyl-5alpha-cholesta-8,24-dien-3beta-ol + H2O + NAD(P)+
Location: cytosol
Catalyst: C-4 methyl sterol oxidase (MSMO1) [plasma membrane]
This reaction involves conversion of the aldehyde intermediate of the first C4 methyl group to a carboxylate intermediate. It has been shown for the enzyme from rat liver (PMID 240818).
Where:
  4alpha-carboxy-4beta-methyl-5alpha-cholesta-8,24-dien-3beta-ol = 4beta-methylzymosterol-4alpha-carboxylic acid
Evidence (PubMed): 240818, 12668600, 8663358
Followed by: step 21

Step 21: 4alpha-carboxy-4beta-methyl-5alpha-cholesta-8,24-dien-3beta-ol + NAD(P)+ → 3-keto-4-methylzymosterol + CO2 + NAD(P)H
4alpha-carboxy-4beta-methyl-5alpha-cholesta-8,24-dien-3beta-ol + NAD(P)+ -> NAD(P)H + 3-keto-4-methylzymosterol + CO2
Location: cytosol
Catalyst: H105e3 (NSDHL) (EC 1.1.1.170)
This decarboxylation reaction removes the first C4 methyl group. Mutations in the gene encoding this enzyme cause CHILD syndrome (congenital hemidysplasia with ichthyosiform nevus and limb defects) (PMID 10710235).
Where:
  3-keto-4-methylzymosterol = 3-dehydro-4-methylzymosterol
Evidence (PubMed): 10710235
Followed by: step 22

Step 22: 3-keto-4-methylzymosterol + NADPH + H+ → 4alpha-methyl-zymosterol + NADP+
NADPH + 3-keto-4-methylzymosterol + H+ -> NADP+ + 4alpha-methyl-zymosterol
Location: cytosol
Catalyst: 3-keto-steroid reductase (HSD17B7) [endoplasmic reticulum membrane] (EC 1.1.1.270)
A recombinant human GST-fusion protein was shown to convert the 3-ketosteroid substrate zymosterone, to zymosterol (PMID 12829805). In this reaction, the first C3 ketone intermediate is reduced to an alcohol.
Evidence (PubMed): 12829805
Followed by: step 23

Step 23: 4alpha-methyl-zymosterol + NAD(P)H + oxygen + H+ → 4alpha-hydroxymethyl-5alpha-cholesta-8,24-dien-3beta-ol + NAD(P)+ + H2O
NAD(P)H + O2 + H+ + 4alpha-methyl-zymosterol -> H2O + 4alpha-hydroxymethyl-5alpha-cholesta-8,24-dien-3beta-ol + NAD(P)+
Location: cytosol
Catalyst: C-4 methyl sterol oxidase (MSMO1) [plasma membrane]
This reaction involves formation of an alcohol intermediate from the second C4 methyl group. It has been shown for the enzyme from rat liver (PMID 240818).
Where:
  4alpha-hydroxymethyl-5alpha-cholesta-8,24-dien-3beta-ol = zymosterol intermediate 1a
Evidence (PubMed): 240818, 12668600, 8663358
Followed by: step 24

Step 24: 4alpha-hydroxymethyl-5alpha-cholesta-8,24-dien-3beta-ol + NAD(P)H + oxygen + H+ → 4alpha-formyl-5alpha-cholesta-8,24-dien-3beta-ol + NAD(P)+ + 2 H2O
NAD(P)H + O2 + H+ + 4alpha-hydroxymethyl-5alpha-cholesta-8,24-dien-3beta-ol -> 2 H2O + NAD(P)+ + 4alpha-formyl-5alpha-cholesta-8,24-dien-3beta-ol
Location: cytosol
Catalyst: C-4 methyl sterol oxidase (MSMO1) [plasma membrane]
This reaction involves conversion of the alcohol intermediate of the second C4 methyl group to an aldehyde intermediate. It has been shown for the enzyme from rat liver (PMID 240818).
Where:
  4alpha-formyl-5alpha-cholesta-8,24-dien-3beta-ol = zymosterol intermediate 1b
Evidence (PubMed): 240818, 12668600, 8663358
Followed by: step 25

Step 25: 4alpha-formyl-5alpha-cholesta-8,24-dien-3beta-ol + NAD(P)H + oxygen → 4alpha-carboxy-5alpha-cholesta-8,24-dien-3beta-ol + NAD(P)+ + H2O
NAD(P)H + O2 + 4alpha-formyl-5alpha-cholesta-8,24-dien-3beta-ol -> 4alpha-carboxy-5alpha-cholesta-8,24-dien-3beta-ol + H2O + NAD(P)+
Location: cytosol
Catalyst: C-4 methyl sterol oxidase (MSMO1) [plasma membrane]
This reaction involves conversion of the aldehyde intermediate of the second C4 methyl group to a carboxylate intermediate. It has been shown for the enzyme from rat liver (PMID 240818).
Where:
  4alpha-carboxy-5alpha-cholesta-8,24-dien-3beta-ol = 4-carboxyzymosterol(1-)
Evidence (PubMed): 240818, 12668600, 8663358
Followed by: step 26

Step 26: 4alpha-carboxy-5alpha-cholesta-8,24-dien-3beta-ol + NAD(P)+ → 5alpha-cholesta-8,24-dien-3-one + CO2 + NAD(P)H
4alpha-carboxy-5alpha-cholesta-8,24-dien-3beta-ol + NAD(P)+ -> NAD(P)H + 5alpha-cholesta-8,24-dien-3-one + CO2
Location: cytosol
Catalyst: H105e3 (NSDHL) (EC 1.1.1.170)
This decarboxylation reaction removes the second C4 methyl group.
Where:
  5alpha-cholesta-8,24-dien-3-one = zymosterol intermediate 2
Evidence (PubMed): 10710235
Followed by: step 27

Step 27: 5alpha-cholesta-8,24-dien-3-one + NADPH + H+ → zymosterol + NADP+
NADPH + 5alpha-cholesta-8,24-dien-3-one + H+ -> NADP+ + zymosterol
Location: cytosol
Catalyst: 3-keto-steroid reductase (HSD17B7) [endoplasmic reticulum membrane] (EC 1.1.1.270)
In this reaction, the second C3 ketone intermediate is reduced to an alcohol.
Evidence (PubMed): 12829805
Followed by: step 28

Step 28: zymosterol → 5alpha-cholesta-7,24-dien-3beta-ol
zymosterol -> 5alpha-cholesta-7,24-dien-3beta-ol
Location: cytosol
Catalyst: 3-beta-hydroxysteroid-delta8-delta7-isomerase; inhibited by tamoxifen; inhibited by 25-azacholesterol; inhibited by 2,6-dimethyl-4-tridecyl-morpholine; inhibited by 25-azacholesterol; inhibited by tamoxifen; inhibited by emopamil; inhibited by emopamil; inhibited by 2,6-dimethyl-4-tridecyl-morpholine (EC 5.3.3.5)
Where:
  3-beta-hydroxysteroid-delta8-delta7-isomerase = complex of 4 3-beta-hydroxysteroid-delta8-delta7-isomerase monomer (EBP)
Evidence (PubMed): 10391219, 12133002, 9894009
Followed by: step 32, step 29

Step 29: 5alpha-cholesta-7,24-dien-3beta-ol + NAD(P)H + oxygen + H+ → 7-dehydrodesmosterol + NAD(P)+ + 2 H2O
NAD(P)H + 5alpha-cholesta-7,24-dien-3beta-ol + O2 + H+ -> 7-dehydrodesmosterol + 2 H2O + NAD(P)+
Location: cytosol
Catalyst: lathosterol oxidase (SC5D) [endoplasmic reticulum membrane] (EC 1.14.21.6)
Evidence (PubMed): 9291139, 11969204
Followed by: step 30

Step 30: 7-dehydrodesmosterol + NADPH + H+ → desmosterol + NADP+
NADPH + 7-dehydrodesmosterol + H+ -> NADP+ + desmosterol
Location: cytosol
Catalyst: delta 7-sterol reductase (DHCR7) [endoplasmic reticulum membrane] (EC 1.3.1.21)
Evidence (PubMed): 9291139, 11969204
Followed by: step 31

Step 31: desmosterol + NADPH + H+ → cholesterol + NADP+
NADPH + desmosterol + H+ -> NADP+ + cholesterol
Location: cytosol
Catalyst: 24-dehydrocholesterol reductase (DHCR24) [endoplasmic reticulum membrane] (EC 1.3.1.72)
Evidence (PubMed): 11519011

Step 32: 5alpha-cholesta-7,24-dien-3beta-ol + NADPH + H+ → lathosterol + NADP+
NADPH + 5alpha-cholesta-7,24-dien-3beta-ol + H+ -> lathosterol + NADP+
Location: cytosol
Catalyst: 24-dehydrocholesterol reductase (DHCR24) [endoplasmic reticulum membrane]; inhibited by trifluoperazine; inhibited by trifluoperazine; activated by 1-naphthalenesulfonamide, n-(6-aminohexyl)-5- chloro-; activated by 1-naphthalenesulfonamide, n-(6-aminohexyl)-5- chloro- (EC 1.3.1.72)
Data suggest that the calmodulin antagonists trifluoperazine, and 1-naphthalenesulfonamide, n-(6-aminohexyl)-5- chloro-, inhibit this enzyme in human hepatoma (HepG2) cells and human skin fibroblasts (PMID 3037232). Mutations in the DHCR24 gene have been shown to cause desmosterolosis, a disorder of cholesterol metabolism (PMID 11519011).
Where:
  lathosterol = 5alpha-cholest-7-en-3beta-ol
Evidence (PubMed): 3037232, 11519011
Followed by: step 49

Step 33: lanosterol + NADPH + H+ → 24,25-dihydrolanosterol + NADP+
lanosterol + H+ + NADPH -> 24,25-dihydrolanosterol + NADP+
Location: cytosol
Catalyst: 24-dehydrocholesterol reductase (DHCR24) [endoplasmic reticulum membrane] (EC 1.3.1.72)
Evidence (PubMed): 1577721, 3746668, 3356951
Followed by: step 34

Step 34: 24,25-dihydrolanosterol + NADPH + oxygen + H+ → 4,4-dimethyl-14alpha-hydroxymethyl-5alpha-cholesta-8-en-3beta-ol + NADP+ + H2O
NADPH + O2 + 24,25-dihydrolanosterol + H+ -> 4,4-dimethyl-14alpha-hydroxymethyl-5alpha-cholesta-8-en-3beta-ol + NADP+ + H2O
Location: cytosol
Catalyst: CYPL1 (CYP51A1) [endoplasmic reticulum]
Where:
  4,4-dimethyl-14alpha-hydroxymethyl-5alpha-cholesta-8-en-3beta-ol = lanost-8-ene-3beta,30-diol
Evidence (PubMed): 2043135
Followed by: step 35

Step 35: 4,4-dimethyl-14alpha-hydroxymethyl-5alpha-cholesta-8-en-3beta-ol + NADPH + oxygen + H+ → 4,4-dimethyl-14alpha-formyl-5alpha-cholesta-8-en-3beta-ol + NADP+ + 2 H2O
NADPH + 4,4-dimethyl-14alpha-hydroxymethyl-5alpha-cholesta-8-en-3beta-ol + O2 + H+ -> 4,4-dimethyl-14alpha-formyl-5alpha-cholesta-8-en-3beta-ol + NADP+ + 2 H2O
Location: cytosol
Catalyst: CYPL1 (CYP51A1) [endoplasmic reticulum]
Where:
  4,4-dimethyl-14alpha-formyl-5alpha-cholesta-8-en-3beta-ol = 3beta-hydroxylanost-8-en-32-al
Evidence (PubMed): 2043135
Followed by: step 36

Step 36: 4,4-dimethyl-14alpha-formyl-5alpha-cholesta-8-en-3beta-ol + NADPH + oxygen → 4,4-dimethyl-5-alpha-cholesta-8,14-dien-3-beta-ol + formate + NADP+ + H2O
4,4-dimethyl-14alpha-formyl-5alpha-cholesta-8-en-3beta-ol + O2 + NADPH -> NADP+ + H2O + formate + 4,4-dimethyl-5-alpha-cholesta-8,14-dien-3-beta-ol
Location: cytosol
Catalyst: CYPL1 (CYP51A1) [endoplasmic reticulum]
Evidence (PubMed): 2043135
Followed by: step 37

Step 37: 4,4-dimethyl-5-alpha-cholesta-8,14-dien-3-beta-ol + NADPH + H+ → 4,4-dimethyl-5alpha-cholesta-8-en-3-beta-ol + NADP+
NADPH + H+ + 4,4-dimethyl-5-alpha-cholesta-8,14-dien-3-beta-ol -> 4,4-dimethyl-5alpha-cholesta-8-en-3-beta-ol + NADP+
Location: cytosol
Catalyst: Delta(14)-sterol reductase (TM7SF2) [plasma membrane] | LMN2R (LBR) [nuclear inner membrane] (EC 1.3.1.70)
The rat enzyme has been assayed using a substrate that did not contain a carbon 24,25 double bond in the hydrocarbon side chain (PMID 6444198)
Where:
  4,4-dimethyl-5alpha-cholesta-8-en-3-beta-ol = 4,4-dimethyl-5alpha-cholest-8-en-3beta-ol
Evidence (PubMed): 11969204
Followed by: step 38

Step 38: 4,4-dimethyl-5alpha-cholesta-8-en-3-beta-ol + NAD(P)H + oxygen + H+ → 4alpha-hydroxymethyl-4beta-methyl-5alpha-cholesta-8-en-3beta-ol + NAD(P)+ + H2O
NAD(P)H + O2 + 4,4-dimethyl-5alpha-cholesta-8-en-3-beta-ol + H+ -> 4alpha-hydroxymethyl-4beta-methyl-5alpha-cholesta-8-en-3beta-ol + H2O + NAD(P)+
Location: cytosol
Catalyst: C-4 methyl sterol oxidase (MSMO1) [plasma membrane]
The rat enzyme has been assayed using a substrate that does not contain a carbon 24,25 double bond in the hydrocarbon side chain (PMID 240818, 4394229, 7228857).
Evidence (PubMed): 11969204
Followed by: step 39

Step 39: 4alpha-hydroxymethyl-4beta-methyl-5alpha-cholesta-8-en-3beta-ol + NAD(P)H + oxygen + H+ → 4alpha-formyl-4beta-methyl-5alpha-cholesta-8-en-3beta-ol + NAD(P)+ + 2 H2O
NAD(P)H + O2 + 4alpha-hydroxymethyl-4beta-methyl-5alpha-cholesta-8-en-3beta-ol + H+ -> 2 H2O + 4alpha-formyl-4beta-methyl-5alpha-cholesta-8-en-3beta-ol + NAD(P)+
Location: cytosol
Catalyst: C-4 methyl sterol oxidase (MSMO1) [plasma membrane]
The rat enzyme has been assayed using a substrate that does not contain a carbon 24,25 double bond in the hydrocarbon side chain (PMID 240818, 4394229, 7228857).
Evidence (PubMed): 11969204
Followed by: step 40

Step 40: 4alpha-formyl-4beta-methyl-5alpha-cholesta-8-en-3beta-ol + NAD(P)H + oxygen → 4alpha-carboxy-4beta-methyl-5alpha-cholesta-8-en-3beta-ol + NAD(P)+ + H2O
NAD(P)H + O2 + 4alpha-formyl-4beta-methyl-5alpha-cholesta-8-en-3beta-ol -> H2O + 4alpha-carboxy-4beta-methyl-5alpha-cholesta-8-en-3beta-ol + NAD(P)+
Location: cytosol
Catalyst: C-4 methyl sterol oxidase (MSMO1) [plasma membrane]
The rat enzyme has been assayed using a substrate that does not contain a carbon 24,25 double bond in the hydrocarbon side chain (PMID 240818, 4394229, 7228857).
Where:
  4alpha-carboxy-4beta-methyl-5alpha-cholesta-8-en-3beta-ol = 3beta-hydroxy-4beta-methyl-5alpha-cholest-8-ene-4alpha-carboxylic acid
Evidence (PubMed): 11969204
Followed by: step 41

Step 41: 4alpha-carboxy-4beta-methyl-5alpha-cholesta-8-en-3beta-ol + NAD(P)+ → 4alpha-methyl-5alpha-cholesta-8-en-3-one + CO2 + NAD(P)H
4alpha-carboxy-4beta-methyl-5alpha-cholesta-8-en-3beta-ol + NAD(P)+ -> NAD(P)H + 4alpha-methyl-5alpha-cholesta-8-en-3-one + CO2
Location: cytosol
Catalyst: H105e3 (NSDHL) (EC 1.1.1.170)
The rat enzyme has been assayed using a substrate that does not contain a carbon 24,25 double bond in the hydrocarbon side chain (PMID 4401584).
Evidence (PubMed): 11969204, 10710235
Followed by: step 42

Step 42: 4alpha-methyl-5alpha-cholesta-8-en-3-one + NADPH + H+ → 4alpha-methyl-cholesta-8-enol + NADP+
NADPH + 4alpha-methyl-5alpha-cholesta-8-en-3-one + H+ -> NADP+ + 4alpha-methyl-cholesta-8-enol
Location: cytosol
Catalyst: 3-keto-steroid reductase (HSD17B7) [endoplasmic reticulum membrane] (EC 1.1.1.270)
The rat enzyme has been assayed using a substrate that does not contain a carbon 24,25 double bond in the hydrocarbon side chain (PMID 6946726).
Evidence (PubMed): 12829805
Followed by: step 43

Step 43: 4alpha-methyl-cholesta-8-enol + NAD(P)H + oxygen + H+ → 4alpha-hydroxymethyl-5alpha-cholesta-8-en-3beta-ol + NAD(P)+ + H2O
NAD(P)H + O2 + H+ + 4alpha-methyl-cholesta-8-enol -> H2O + NAD(P)+ + 4alpha-hydroxymethyl-5alpha-cholesta-8-en-3beta-ol
Location: cytosol
Catalyst: C-4 methyl sterol oxidase (MSMO1) [plasma membrane]
The rat enzyme has been assayed using a substrate that does not contain a carbon 24,25 double bond in the hydrocarbon side chain (PMID 240818, 4394229, 7228857).
Evidence (PubMed): 11969204
Followed by: step 44

Step 44: 4alpha-hydroxymethyl-5alpha-cholesta-8-en-3beta-ol + NAD(P)H + oxygen + H+ → 4alpha-formyl-5alpha-cholesta-8-en-3beta-ol + NAD(P)+ + 2 H2O
NAD(P)H + O2 + H+ + 4alpha-hydroxymethyl-5alpha-cholesta-8-en-3beta-ol -> 2 H2O + NAD(P)+ + 4alpha-formyl-5alpha-cholesta-8-en-3beta-ol
Location: cytosol
Catalyst: C-4 methyl sterol oxidase (MSMO1) [plasma membrane]
The rat enzyme has been assayed using a substrate that does not contain a carbon 24,25 double bond in the hydrocarbon side chain (PMID 240818, 4394229, 7228857).
Evidence (PubMed): 11969204
Followed by: step 45

Step 45: 4alpha-formyl-5alpha-cholesta-8-en-3beta-ol + NAD(P)H + oxygen → 4alpha-carboxy-5alpha-cholesta-8-en-3beta-ol + NAD(P)+ + H2O
NAD(P)H + O2 + 4alpha-formyl-5alpha-cholesta-8-en-3beta-ol -> 4alpha-carboxy-5alpha-cholesta-8-en-3beta-ol + H2O + NAD(P)+
Location: cytosol
Catalyst: C-4 methyl sterol oxidase (MSMO1) [plasma membrane]
The rat enzyme has been assayed using a substrate that does not contain a carbon 24,25 double bond in the hydrocarbon side chain (PMID 240818, 4394229, 7228857).
Evidence (PubMed): 11969204
Followed by: step 46

Step 46: 4alpha-carboxy-5alpha-cholesta-8-en-3beta-ol + NAD(P)+ → 5alpha-cholesta-8-en-3-one + CO2 + NAD(P)H
4alpha-carboxy-5alpha-cholesta-8-en-3beta-ol + NAD(P)+ -> NAD(P)H + CO2 + 5alpha-cholesta-8-en-3-one
Location: cytosol
Catalyst: H105e3 (NSDHL) (EC 1.1.1.170)
The rat enzyme has been assayed using a substrate that does not contain a carbon 24,25 double bond in the hydrocarbon side chain (PMID 4401584).
Where:
  5alpha-cholesta-8-en-3-one = 5alpha-cholest-8-en-3-one
Evidence (PubMed): 11969204, 10710235
Followed by: step 47

Step 47: 5alpha-cholesta-8-en-3-one + NADPH + H+ → zymostenol + NADP+
NADPH + H+ + 5alpha-cholesta-8-en-3-one -> zymostenol + NADP+
Location: cytosol
Catalyst: 3-keto-steroid reductase (HSD17B7) [endoplasmic reticulum membrane] (EC 1.1.1.270)
The rat enzyme has been assayed using a substrate that does not contain a carbon 24,25 double bond in the hydrocarbon side chain (PMID 6946726). A recombinant human GST-fusion protein was shown to convert the 3-ketosteroid substrate zymosterone, to zymosterol (PMID 12829805).
Where:
  zymostenol = 5alpha-cholest-8-en-3beta-ol
Evidence (PubMed): 12829805
Followed by: step 48

Step 48: zymostenol → lathosterol
zymostenol -> lathosterol
Location: cytosol
Catalyst: 3-beta-hydroxysteroid-delta8-delta7-isomerase (EC 5.3.3.5)
The rat enzyme has been assayed using a substrate that does not contain a carbon 24,25 double bond in the hydrocarbon side chain (PMID 2422166).
Evidence (PubMed): 11969204
Followed by: step 49

Step 49: lathosterol + NAD(P)H + oxygen + H+ → 7-dehydrocholesterol + NAD(P)+ + 2 H2O
lathosterol + O2 + H+ + NAD(P)H -> 7-dehydrocholesterol + 2 H2O + NAD(P)+
Location: cytosol
Catalyst: lathosterol oxidase (SC5D) [endoplasmic reticulum membrane] (EC 1.14.21.6)
Where:
  7-dehydrocholesterol = cholesta-5,7-dien-3beta-ol
Evidence (PubMed): 10786622, 12189593
Followed by: step 50

Step 50: 7-dehydrocholesterol + NADPH + H+ → cholesterol + NADP+
NADPH + 7-dehydrocholesterol + H+ -> NADP+ + cholesterol
Location: cytosol
Catalyst: delta 7-sterol reductase (DHCR7) [endoplasmic reticulum membrane]; inhibited by triparanol; inhibited by trans-1, 4-bis(2-chlorobenzylaminomethyl)cyclohexane dihydrochloride; inhibited by BM15766; inhibited by BM15766; inhibited by trans-1, 4-bis(2-chlorobenzylaminomethyl)cyclohexane dihydrochloride; inhibited by triparanol (EC 1.3.1.21)
Evidence (PubMed): 9683613, 9653161, 9465114, 9634533

Genes (28): ACAA1, ACAT1, ACAT2, CYP51A1, DHCR24, DHCR7, EBP, FDFT1, FDPS, GGPS1, HADHB, HMGCR, HMGCS1, HMGCS2, HS17470-MONOMER, HSD17B7, IDI1, IDI2, LBR, LSS, MSMO1, MVD, MVK, NSDHL, PMVK, SC5D, SQLE, TM7SF2

Name of the pathway: superpathway of cholesterol biosynthesis
HumanCyc (Pathway Commons 12) PWY66-5